Set: BREAKFIELD_PREDICTED_ATH-MIR858
Species: Arabidopsis thaliana
Database: PlantGSEA
Description: Predicted targets of ath-miR858 according to Breakfield et al., Genome Research 2011.

Predicted targets of ath-miR858 according to Breakfield et al., High-resolution experimental and computational profiling of tissue-specific known and novel miRNAs in Arabidopsis, Genome Research, 2011.
Authors: Liming Lai and Xijin Ge
Collection: miRNA

Genes (37):
AT3G01720 AT5G05800 CSTF77 MYB104 MYB11 MYB111 MYB116 MYB12 MYB120 MYB13 MYB17 MYB19 MYB20 MYB3 MYB305 MYB32 MYB37 MYB40 MYB42 MYB48 MYB6 MYB63 MYB65 MYB74 MYB79
MYB80 MYB81 MYB83 MYB84 MYB85 MYB86 MYB87 MYB92 MYB93 MYB97 MYB99 TT2
